Organism: Homo sapiens
EC: 2.7.1.22, 2.7.1.173
General function: Nucleotide transport and metabolism
Specific function: Catalyzes the phosphorylation of nicotinamide riboside (NR) and nicotinic acid riboside (NaR) to form nicotinamide mononucleotide (NMN) and nicotinic acid mononucleotide (NaMN). Reduces laminin matrix deposition and cell adhesion to laminin, but not to fibronectin. Involved in the regulation of PXN at the protein level and of PXN tyrosine phosphorylation. May play a role in the regulation of terminal myogenesis.

Reactions:
reaction R02324 (experimental data)
reaction R03347 (experimental data)

Associated metabolites:
NAD; Nicotinamide riboside; Nicotinic acid mononucleotide; Adenosine triphosphate; ADP; Nicotinamide ribotide; Nicotinic acid ribonucleoside

Pathways:
NAD(+) biosynthesis; Nicotinate and nicotinamide metabolism (map00760)

Gene Ontology:
Biological process: NAD biosynthetic process; negative regulation of myoblast differentiation
Cellular component: intracellular
Molecular function: metal ion binding; ATP binding; ribosylnicotinamide kinase activity

References:
PMID 14702039, PMID 15489334, PMID 15137942, PMID 17914902, PMID 10613898, PMID 12941630

Protein: Nicotinamide riboside kinase 2 (gene NMRK2, UniProt Q9NPI5, HMDBP08865, locus 19p13.3); also called Integrin beta-1-binding protein 3, MIBP, Muscle integrin-binding protein, NRK 2, Nicotinic acid riboside kinase 2, NmR-K 2, RNK 2, Ribosylnicotinamide kinase 2, Ribosylnicotinic acid kinase 2